# NadR regulon

Organism: Escherichia coli K-12 MG1655
Source: RegulonDB 14.5
Regulator type: transcription factor
Targets: 4 genes (0 activated, 4 repressed, 0 both)
Site symmetry: inverted-repeat
Sequences: binding site in capitals, flanks in lower case

The multifunctional protein NadR has enzymatic as well as regulatory activity. Initially thought to only function as a transcriptional regulator that represses genes involved in transport and de novo synthesis of NAD , NadR was later shown to have nicotinamide mononucleotide (NMN) adenylyltransferase activity and predicted to have ribosylnicotinamide kinase activity . NadR is composed of three different domains: an N-terminal helix-turn-helix domain for DNA binding, a central NMN adenylyltransferase domain that contains an ATP-binding site, and a C-terminal ribosylnicotinamide kinase domain . NadR is often found to be mutated in long-term evolution experiments; interestingly, mutations are usually only found in the N- and C-terminal domains . It has been proposed that NadR recognizes and binds to two palindromic sequences of 6 bp separated by six less conserved nucleotides.

Regulated transcription units and genes:
- nadB (promoter nadBp, sigma70): nadB, L-aspartate oxidase
    repressor, site gaccaaaccaTGTTTAGTAAATTAAACAaagaaaatga at 48.5 from the transcription start; strong evidence (binding of purified proteins; automated inference based on similarity to consensus sequences; gene expression analysis; inferred from mutant phenotype; high-throughput dna affinity purification (dap) sequencing). PMID 10464228, 16078372, 4349027, 8729576, 34824476
- pncB (promoter pncBp, sigma70): pncB, nicotinate phosphoribosyltransferase
    repressor, site ttcctgaagaTGTTTATTGTACTAAACGctcctgtacg at 20.5 from the transcription start; weak evidence (automated inference based on similarity to consensus sequences; high-throughput dna affinity purification (dap) sequencing). PMID 34824476, 16078372, 8729576
- None (promoter nadAp): nadA, quinolinate synthase; pnuC, nicotinamide riboside transporter
    repressor, site tcgactatctTGTTTAGCATATAAAACAaattacaccg at -57.5 from the transcription start; weak evidence (inferred computationally without human oversight; inferred from mutant phenotype; high-throughput dna affinity purification (dap) sequencing). PMID 16078372, 4349027, 34824476

Encoded by: nadR
Also called: NadI; NadR
Active forms: DNA-binding transcriptional repressor/NMN adenylyltransferase NadR
